Biosynthesis of Bacterioruberin in Haloarcula japonica JCM 7785

Organism: Haloarcula japonica JCM 7785 (NCBI taxon 1227453)
Biosynthetic class: terpene (precursor GGPP)
Locus: NZ_AOLY01000037.1, positions 274132-277381. Evidence linking the locus to the compound: Knock-out studies [doi:10.1128/jb.02523-14]
Annotation: completeness complete, quality questionable.

Compounds
Bacterioruberin: C50H76O4, 741.1000 Da; SMILES C/C(=C\\C=C\\C=C(\\C=C\\C=C(\\C=C\\C=C(\\C=C\\[C@@H](C(O)(C)C)CCC(O)(C)C)/C)/C)/C)/C=C/C=C(/C=C/C=C(/C=C/[C@@H](C(O)(C)C)CCC(O)(C)C)\\C)\\C; structure evidence: Mass spectrometry [doi:10.1128/jb.02523-14]; database ids pubchem:6441558

Annotated genes
CrtD (C444_RS12600): carotenoid 3,4-desaturase
LyeJ (C444_RS12605): bifunctional lycopene elongase and 1,2-hydratase
CruF (C444_RS12610): C50 carotenoid 2,3-hydratase 

References: doi:10.1128/jb.02523-14